Caption: Effect of LeGPPS RNAi downregulation on expression of MVA, MEP, phenylpropanoid, and benzenoid pathway genes. The average log2fold-change in expression for each gene in LeGPPSi-45 lines compared to EV-26 lines in the mevalonic acid (MVA) and methylerythritol phosphate (MEP) pathways (a) and in the phenylpropanoid and benzenoid pathways (b) are shown. Abbreviations: 4CL, 4-coumarate CoA-ligase; AACT, acetoacetyl-CoA thiolase; AA04, Arabidopsis Aldehyde Oxidase 4; C4H, cinnamate 4-hydroxylase; CDP-ME, 4-Diphosphocytidyl-2-C-methylerythritol; CDP-MEP, 4-Diphosphocytidyl-2-C-methylerythritol 2-phosphate; CHD, cinnamoyl-CoA hydratase/dehydrogenase; CMK, 4-(cytidine 5′ -diphospho)-2-C-methyl-D-erythritol kinase; CoA, coenzyme A; DMAP, dimethylallyl phosphate; DMAPP, dimethylallyl diphosphate; DOXP, 1-deoxy-D-xylulose 5-phosphate; DXR, 1-deoxy-D-xylulose 5-phosphate reductoisomerase; DXS, 1-deoxy-D-xylulose 5-phosphate synthase; FPP, farnesyl diphosphate; FPPS, farnesyl diphosphate synthase; G3P, D-glyceraldehyde 3-phosphate; GPP, geranyl diphosphate; GPPS, geranyl diphosphate synthase; HDR, (E)-4-hydroxy-3-methylbut-2-enyl diphosphate reductase; HDS, (E)-4- hydroxy-3-methylbut-2-enyl diphosphate synthase; HMG-CoA, 3-hydroxy-3-methylglutaryl-CoA; HMGR, 3-hydroxy-3-methylglutaryl-CoA reductase; HMGS, 3-hydroxy-3-methylglutaryl-CoA synthase; HMP-PP, (E)-1-hydroxy-2-methylbut-2-enyl 4-diphosphate; IDI, isopentenyl diphosphate isomerase; IP, isopentenyl phosphate; IPK, isopentyl phosphate kinase; IPP, isopentenyl diphosphate; KAT, 3-ketoacylthiolase 1; MCT, 2-C-methyl-D-erythritol 4-phosphate cytidylyltransferase; MDD, mevalonate diphosphate decarboxylase; MDS, 2-C-methyl-D-erythritol 2,4-cyclodiphosphate synthase; MEcPP, methylerythritol cyclodiphosphate; MK, mevalonate kinase; MPD, phosphomevalonate decarboxylase; MVAP, mevalonate 5-phosphate; MVAPP, mevalonate diphosphate; NUDX1, Nudix enzyme 1; OPP-CoA, 3-oxo-3-phenylpropionoyl-CoA; PAL, L-phenylalanine ammonia lyase; PMK, phosphomevalonate kinase; PXA1, peroxisomal ABC transporter 1; TE, thioesterase.
Paper: Integrative analysis of the shikonin metabolic network identifies new gene connections and reveals evolutionary insight into shikonin biosynthesis. Thiti Suttiyut, et al. Hortic Res. 2022;9:uhab087. PMC8969065, F4
Pathway figure: Integrative analysis of the shikonin metabolic network identifies new gene connections and reveals evolutionary insight into shikonin biosynthesis
